Organism: Streptomyces ambofaciens (strain ATCC 23877 / 3486 / DSM 40053 / JCM 4204 / NBRC 12836 / NRRL B-2516)

Member: Lytic chitin monooxygenase, gene SAM23877_0645, UniProt A3KIM2, EC 1.14.99.53
  [(1->4)-N-acetyl-beta-D-glucosaminyl]n+m + reduced acceptor + O2 = [(1->4)-N-acetyl-beta-D-glucosaminyl]m-1-(1->4)-2-(acetylamino)-2-deoxy-D-glucono-1,5-lactone + [(1->4)-N-acetyl-beta-D-glucosaminyl]n + acceptor + H2O. PMID:28366436
  Cofactors: Cu(2+)
  Location: Secreted
  Function: Involved in chitin degradation. Catalyzes the oxidative cleavage of glycosidic bonds in chitin via a copper-dependent mechanism, leading to oxidized chitooligomers with degrees of polymerization of 4-6. Is not active on cellulose.
  Evidence for the pathway: experimental (PMID:28366436)

Pathway: chitin degradation (glycan degradation) in Streptomyces ambofaciens (strain ATCC 23877 / 3486 / DSM 40053 / JCM 4204 / NBRC 12836 / NRRL B-2516).
